Caption: Metabolic changes in the fasting pregnant state. Pathway 1 describes the situation of relative glucose metabolism in the context of acute stress as it is observed in SARS-CoV-2 infection. Pathway 2 describes the situation of glucose metabolism in the context of insulopenia with subsequent fatty acid metabolism and ketosis
Paper: Euglycaemic ketoacidosis in pregnant women with COVID-19: two case reports. Margaret Pikovsky, et al. BMC Pregnancy Childbirth. 2021;21:427. PMC8207493, F1
Pathway figure: Euglycaemic ketoacidosis in pregnant women with COVID-19: two case reports
